A KEGG ortholog group

Reactions catalysed:
ATP + Acetyl-CoA + HCO3- <=> ADP + Orthophosphate + Malonyl-CoA (R00742)
ATP + Propanoyl-CoA + HCO3- <=> ADP + Orthophosphate + (S)-Methylmalonyl-CoA (R01859)

Pathways:
Carbon fixation pathways in prokaryotes (map00720)
Metabolic pathways (map01100)
Microbial metabolism in diverse environments (map01120)

The ortholog described above: biotin carboxyl carrier protein
KEGG ortholog K18605

Cross-references:
RN: R00742 R01859
COG: COG4770

References:
Konneke M et al. Ammonia-oxidizing archaea use the most energy-efficient aerobic pathway for CO2 fixation. Proc Natl Acad Sci U S A 111:8239-44 (2014) doi:10.1073/pnas.1402028111
